Possible Homo sapiens genes, matched automatically to the figure's text: CGAS, TBK1, IRF3

Caption: The cGAS–STING pathway of cytosolic DNA sensing. (By Figdraw) cGAS-STING is part of the innate immune system activated by cytosolic DNA. The specific process is that when abnormal DNA is present in the cytoplasmic matrix, this kind of cytosolic DNA binds to and activates cGAS, which catalyzes the synthesis of 2 ‘ 3 ′ - cGAMP from ATP and GTP. 2 ‘ 3 ′ - cGAMP binds to the endoplasmic reticulum (ER) adaptor STING, which traffics to the ER - Golgi intermediate compartment (ERGIC) and the Golgi apparatus. STING then activates TBK-1 and IKK. TBK1 phosphorylates STING, which in turn recruits IRF-3 to be phosphorylated by TBK-1. Phosphorylated IRF-3 dimerizes and then enters the nucleus, inducing the expression of type I interferon (IFN1) and other inflammatory cytokines such as TNF, IL-1b, and IL-6. STING also releases NF-kB into the nucleus through activation of the kinase IKK, which acts synergistically with IRF3 to amplify the induction of IFN, as well as other immunomodulatory molecules
Paper: The cGAS-STING pathway and female reproductive system diseases. Ruijie Li, et al. Front Immunol. 2024;15(NA). PMC11496054, F1
Pathway figure: CGAS–STING pathway of cytosolic DNA sensing
